Tyrosine-protein phosphatase MSG5 (MSG5, UniProt P38590)

Organism: Saccharomyces cerevisiae S288C
EC: 3.1.3.48

Regulation:
Tyrosine-protein phosphatase MSG5 inhibits (-) Dephosphorylated mitogen-activated protein kinase KSS1
Tyrosine-protein phosphatase MSG5 inhibits (-) Dephosphorylated mitogen-activated protein kinase SLT2/MPK1
Tyrosine-protein phosphatase MSG5 inhibits (-) Dephosphorylated mitogen-activated protein kinase FUS3

Function:
Dual-specificity protein phosphatase; exists in 2 isoforms; required for maintenance of a low level of signaling through the cell integrity pathway, adaptive response to pheromone; regulates and is regulated by Slt2p; dephosphorylates Fus3p; MSG5 has a paralog, SDP1, that arose from the whole genome duplication. - Yeast Genome